Level of organisation: Tissue
Organ: blood
Component: object thyroxine (CHEBI:30660), action increased
Upstream events: Displacement, Serum thyroxine (T4) from transthyretin; Displacement, Serum thyroxine (T4) from carrier protein
Downstream events: Increased, Clearance of thyroxine from serum; Increased, Hepatic thyroid hormone uptake/transport
Taxa (evidence): African clawed frog, rat (high)
Life stages: During development and at adulthood (high)

Name: Increased, Free serum thyroxine (T4)
Key event 959, AOP-Wiki

Part of:
- Interference with thyroid serum binding protein transthyretin and subsequent adverse human neurodevelopmental toxicity (AOP 152, as key event)
- Competitive binding to thyroid hormone carrier protein transthyretin (TTR) leading to altered amphibian metamorphosis (AOP 366, as key event)
- Competitive binding to thyroid hormone carrier protein thyroid binding globulin (TBG) leading to altered amphibian metamorphosis (AOP 367, as key event)

How it works:
Following displacement of T4 from its binding site on TTR by some competitive ligand (like EMD 21388, etc.), the T4 joins the small pool of free hormone found in serum. This increases the amount of free T4 and has been demonstrated in animal models following administration of a xenobiotic competitive ligand.
Kohrle et al (1989) administered 2 umol of EMD 21388 per 100g BW in a single ip injection to euthyroid adult male Sprague-Dawley rats. Rat serum was analyzed for T3 and T4 content via species-adapted RIA and percent free TH was determined via equilibrium dialysis. Serum T4 decreased significantly following 1 hr or administration and remained low for several hours, while % free T4 increased significantly at 1 hr and remained elevated. {insert Figure 5} Previously, both in vitro and in vivo electrophoretic data showed complete inhibition of radiolabeled T4 binding to TTR. Administration of EMD 21388 to rats did not impact T3 concentrations or deiodinase activity.
Lueprasitsakul et al (1990) also administered EMD 21388 to euthyroid adult male Sprague-Dawley rats as a single 2 umol ip injection with additional time points as well as a single injection of 0.3 umol. In addition, one treatment group were exposed to varying doses from 0.2 to 2 umol EDM21388 per 100 g BW. Significant decreases in radiolabeled T4 bound to TTR were found within 3 minutes, reaching a maximum at 10 minutes. A simultaneous increase in % free T4 was noted at 3 minutes and reached a maximum at 10 minutes. {insert Figure 3} These effects were observed for both the high dose of 2 umol and the low dose of 0.3 umol; however, it was noted that % T4 bound to TTR recovered to almost control levels after 3 hours at the low dose. The authors concluded that EMD 21388 administration increased both the free T4 concentration as well as the albumin-bound T4 (which is available in serum and can play a greater role in transport when needed).
Mendel et al (1992) performed additional kinetic studies with radiolabeled T4 and albumin using Sprague-Dawley rats receiving a single ip injection of 2 umol EMD 21388. To overcome the dilution effect found with equilibrium dialysis, ultrafiltration of undiluted serum was employed to measure the % free T4. The % free T4 increased significantly at 20 minutes and the compensatory response of albumin appears to have been saturated after 20 minutes, as shown by the plasma disappearance curve for radiolabeled albumin. {insert Figures 2 and 3} The authors concluded that these data did not confirm TTR is a major carrier of T4 from plasma to liver and other tissues; however, these data also did not distinguish between whether transfer in vivo could be via albumin or from the free pool of T4 in serum.
Chanoine et al (1992) administered low (0.3 umol) and high dose (2 umol) EMD 21388 to Sprague-Dawley rats via single ip injection and a second treatment group had radiolabeled T4 injected 15 minutes following the EMD 21388 adminisatration. Both doses produced a similar significant increase to free T4 in serum within 15 minuteas of administration. {insert Figure 1} Binding of T4 to albumin in serum increased an order of magnitude in both high and low dose treatments. The low dose had no effect on the %T4 bound to TTR in the choroid plexus or the cerebrospinal fluid; however, the high dose did significantly decrease this. {insert Figure 2}
Pedraza et al (1996)

How it is measured or detected:
Methods that have been previously reviewed and approved by a recognized authority should be included in the Overview section above. All other methods, including those well established in the published literature, should be described here. Consider the following criteria when describing each method: 1. Is the assay fit for purpose? 2. Is the assay directly or indirectly (i.e. a surrogate) related to a key event relevant to the final adverse effect in question? 3. Is the assay repeatable? 4. Is the assay reproducible?
Total T4 is most often measured using a serum-based diagnostic kit; however, free T4 is considered a more reliable measure of thyroid dysfunction and the only direct measurements for unbound thyroid hormone are equilibrium dialysis and ultrafiltration (Zoeller et al 2007). Large volumes of serum must be used to capture the very low concentrations of free THs and this requires pooling in non-adult animals.
Total T4 is most often measured using human serum based diagnostic kits, but free T4 (and T3) is only directly measured through equilibrium dialysis and ultrafiltration (Midgley 2001). Large volumes of serum must be used due to the very low concentrations of free T4 normally found (0.1% of total T4), which requires pooling of samples taken from fetus or pup. Some researchers have tried to “micronize” this process through combining RIA to measure total TH and dialysis to estimate the free fraction (Zoeller et al 2007). Extracted materials can also be quantified by HPLC. The reference range for free T4 is 9.8 to 18.8 pM/L (Dirinck et al 2016).
T3 is found in similar plasma concentrations to T4 (i.e. 5-10 pM) with < 0.4% being in the unbound state. Measuring free serum T3 is labor intensive and requires equipment not available in many clinical reference laboratories and thus ultrafiltration is often used (Abdalla and Bianco 2014). Immunoassays and MS/MS are also used.
Measuring displacement of T4 from serum transport proteins is done mainly via one of three in vitro methods: radioligand binding assay, plasmon resonance-based biosensor, or fluorescence displacement.
Radioligand binding assays, using [125I]-T4 as a label, were developed to demonstrate affinity for xenobiotics to human or rat TTR and TBG (Brouwer and van den Berg 1986, Lans et al 1994). The most commonly used method was first published by Somack et al 1982 and adapted by Hamers et al 2006, Lans et al 1993 and Ucan-Marin et al 2010. Similar assays have been developed using [125I]-T3 as a label for affinity to chicken and bullfrog TTR (Yamauchi et al 2003). Radioligand methods suffer from having to use heavily regulated isotopes and lower throughput to provide free T4 measurements (due to the extra wash/separation procedure needed). The most well-known protocol uses TTR purified from human serum (which may not be as stable as recombinant) and performed in a pure aqueous solution, which may not be as stable for lipophilic compounds (Chauhan et al 2000 is an example using PCBs).
Purkey et al 2001 published a binding assay using polyclonal TTR antibodies covalently bound to sepharose resin which is then mixed with plasma pre-treated with compound of interest, washed and analyzed via HPLC.
Marchesini et al 2006 reported on the development of two surface plasmon resonance(SPR)-based biosensor assays using recombinant TTR and TBG, validated with known thyroid disruptors and structurally related compounds including halogenated phenols, polychlorinated biphenyls, bisphenols and a hydroxylated PCB metabolite (4-OH-CB 14). TH is covalently bound to a gold-layered chip and a mixture of the compound of interest and transport protein are injected in a flow cell passing over the bound TH. The authors found that these biosensor methods were more sensitive (IC50 of 8.6 ± 0.7 nM for rTTR), easier to perform and more rapid that radioligand binding assays and immunoprecipitation-HPLC.
Marchesini et al 2008 applied their biosensor-based screen to 62 chemicals of public health concern and found that hydroxylated metabolites of PCBs (particularly para-hydroxylated ones) and PBDEs (BDEs 47, 49 and 99) displayed the most potent binding to TBG and TTR, confirming many other previous studies. The authors conclude their optimized assays are suitable for high-throughput screening for potential thyroid disruption.
Cao et al 2010, Cao et al 2011 and Ren and Guo 2012 developed the FLU-TTR, based on a protein-binding fluorescent probe (ANSA, or 8-anilo-1-naphthalenesulfonic acid ammonium salt) that becomes highly fluorescent after binding to T4. When the compound of interest is introduced and displaces the ANSA-thyroxine probe, this fluorescence is reduced. This allows generation of binding constant (K) data as opposed to past efforts that generated IC50 values. Cao et al 2011 developed a fluorescent microtiter method for pTTR and TBG tested with bisphenol A.
Montano et al 2012 developed a competitive T4-TTR fluorescence displacement assay in a 96-well format, modified from the original method (Nilsson and Petersen 1975) and using a new selective method to extract hydroxylated metabolites while reducing fatty acid interference (modified from Hovander et al 2000).
Aqai et al 2012 described a rapid and isotope-free (13C6-T4) screening of thyroid transport protein ligands, using a competitive binding assay for rTTR using fast ultrahigh performance LC-electrospray ionization triple-quadrupole MS. The method involves the use of immunomagnetic beads followed by screening with flow cytometry and UPLC-MS. The high-throughput screening mode is capable of detecting T4 in water at the part-per-trillion level and in the part-per-billion level in urine.
Relevant Phase II enzymes that are responsible for TH metabolism include UGT1A1, UGT1A6 and SULT2A1 while relevant cellular import/export transport proteins include MCT8, OATP1A4 and MRP2. All contribute towards systemic clearance of TH and conjugates from serum whether increasing biliary excretion or moving TH into tissues and across the placenta and BBB. Enzyme induction can only be measured via in vitro cell-based assays and since these enzymes are all controlled by specific nuclear receptors, assays targeting these receptors might act as surrogate measurement (Murk et al 2013). Several methods measuring expression of UGT or SULT mRNA have been published; however, there have been limited efforts to develop higher-throughput methods. The EPA ToxCast Phase I efforts used quantitative nuclease protection assays (qNPA) to screen several hundred chemicals for UGT1A1 and SULT2A1 (Rotroff et al 2010, Sinz et al 2006).

Taxonomic applicability:
Data in humans focusing on the thyroid disruption potential of hydroxylated PCBs and PBDEs is scarce, the data are conflicting and suffer from differing analytical and reporting methods.
Hagmar et al 2001a and 2001b examined 4-OH-CB107 and 4-OH-CB187 in adult females and male fishermen from the Baltic Sea and found no associations. Similarly, Bloom et al 2009 found no associations between PFOS and TH in a small study of New York anglers.
Athanasiadou et al 2008 assessed PBDEs in pooled serum samples from 11-15 year old children living near an urban municipal waste site as well as mothers who consume fish from a rural location in Nicaragua. BDE-47 was the most abundant congener found in samples, followed by BDEs 99, 100 and 153. This study was the first to confirm that hydroxylated metabolites (OH-PBDEs) accumulate in human serum, identifying 19 OH-PBDEs – at least six (6) of which were also found and retained in rat serum following exposure to an artificial PBDE mixture (Malmberg et al 2005). The dominant congeners were 4-OH-BDE17 and 4’-OH-BDE-49. These data support the concept that residential exposure to PBDEs is strongly influenced by inhalation and ingestion of house dust rather than consumption of contaminated food.
Dalliare et al 2009 looked at the relationship between TH status and exposure to PCB-153, pentachlorophenol, hexachlorobenzene and hydroxylated PCBs in pregnant Inuit women and their infants. PCB-153 was the most predominant congener found to be elevated most in pregnant women, followed by infant and cord plasma levels. OH-PCB results were a sum of 11 major congeners and found to be higher in pregnant women than cord blood, but highly intercorrelated. Overall, the results suggest that the compounds measured in serum were not significant predictors of TH or TSH concentrations in this population. The strongest results were found for PCP, which was negatively associated with free T4 in neonate cord blood, suggesting PCP reduces the transfer of T4 across the placenta.
Dallaire et al 2009b examined the relationship between TH status and TBG and exposure to 41 different contaminants, including PCBs and metabolites, PBDEs, PFOS, organochlorine pesticides and dioxin-like compounds, in over 500 Inuit adults. Negative associations were reported between rT3 and 14 PCBs, 7 hydroxylated metabolites, methylsulfonyl metabolites and 2 pesticides. Negative associations were also reported between free T4 and hexachorobenzene as TBG concentrations were inversely related to 8 PCBs, 5 hydroxylated metabolites and three pesticides. This was the first large study to examine the effect of PFOS on TH homeostasis in exposed human adults, observing a significant negative associations with TSH, total T3 and TBG while observing a positive association with free T4.
Chevrier et al 2010 measured concentrations of 10 PBDE congeners and TH in 270 pregnant Californian (CHAMACOS cohort) women during the 27th week of gestation. This study reported significant inverse associations between TSH and serum concentrations of BDEs 28, 47, 99, 100 and 153 but did not observe an association between PBDEs and free T4.
Eskenazi et al 2013 measured PBDEs in maternal prenatal and child serum samples and examined the association between blood concentration and attention, motor functioning and cognition at ages 5 and 7 in an ongoing large California cohort (CHAMACOS). They observed weak correlations between cognition, motor function and attention and PBDE concentration in maternal prenatal and child blood at age 7 and the authors claim it largely supporting previous findings in smaller cohorts exposed to both PDBEs and PCBs.
Eguchi et al 2015 measured PCBS, OH-PCBs, PBDEs, methoxylated PBDEs, OH-PBDEs and bromophenols and TH in the serum of Vietnamese cohort composed of human donors from an e-waste recycling site and a rural site. In general, PCBs, OH-PCBs, PBDEs and bromophenols were higher in sera from the recycling site; however, the concentrations of methoxylated PBDEs were higher at the rural site. Positive associations between PCBs and OH-PCBs concentrations and total and free T4 and T3, as well as a negative association with TSH, among females.
Dirinck et al 2016 examined the relationship between PCBs (n=29) and serum hydroxylated PCBs (n=18) and clinically available markers of thyroid function (TSH, free T4) in 180 subjects recruited upon visitation to the Antwerp University Hospital Department of Endocrinology from 2009 to 2012. The combined regression model for both PCBs and hydroxylates identified PCBs 95 and 99 and 3-OH-CB180 as significant predictors of free T4 , while the model run for just serum hydroxylate identified 3-OH-CB118 and 3-OH-CB180 as major predictors of free T4. The former is a product of metabolizing PCBs 107, 118 and 126 while the latter comes from PCBs 172 and 180.

References:
Abdalla, S.M. and A.C. Bianco. (2014) Defending plasma T3 is a biological priority. Clin. Endocrinol. (Oxf) 81(5): 633-641.
Alshehri, B., D’Souza, D. G., Lee, J. Y., Petratos, S., & Richardson, S. J. (2015). The Diversity of Mechanisms Influenced by Transthyretin in Neurobiology: Development, Disease and Endocrine Disruption. Journal of Neuroendocrinology, 27(5), 303–323. http://doi.org/10.1111/jne.12271
Andrea, T.A., R.R. Cavalieri, I.D. Goldfine and E.C. Jorgensen (1980) Binding of thyroid hormones and analogues to the human plasma protein prealbumin. Biochemistry 19(1): 55-63.
Aqai, P., C. Fryganas, M. Mizuguchi, W. Haasnoot and M.W. Nielen. (2012) Triple bioaffinity mass spectrometry concept for thyroid transporter ligands. Anal. Chem. 84(15): 6488-6493.
Athanasiadou, M., S.N. Cuadra, G. Marsh, A> Bergman, and K. Jakobsson. (2008) Polybrominated diphenyl ethers (PBDEs) and bioaccumulative hydroxylated PBDE metabolites in young humans from Managua, Nicaragua. Environ. Health Perspect. 116(3): 400-408.
Barter, R.A. and C.D. Klaassen. (1994) Reduction of thyroid hormone levels and alteration of thyroid function by four representative UDP-glucuronosyltransferase inducers in rats. Toxicol. Appl. Pharmacol. 128(1): 9-17.
Blake, C.C., J.M. Burridge and S.J. Oatley. (1978) X-ray analysis of thyroid hormone binding to prealbumin. Biochem Soc. Trans. 6(6): 1114-1118.
Bloom, M.S., J.E. Vena, J.R. Olson and P.J. Kostyniak. (2009) Assessment of polychlorinated biphenyl congeners, thyroid stimulating hormone, and free thyroxine among New York state anglers. Int. J. Hyg. Environ. Health 212(6): 599-611.
Branchi, I., E. Alleva and L.G. Costa. (2002) Effects of perinatal exposure to a polybrominated diphenyl ether (PBDE 99) on mouse neurobehavioural development. Neurotoxicology 23(3): 375-384.
Brouwer, a, & van den Berg, K. J. (1986). Binding of a metabolite of 3,4,3’,4'-tetrachlorobiphenyl to transthyretin reduces serum vitamin A transport by inhibiting the formation of the protein complex carrying both retinol and thyroxin. Toxicology and Applied Pharmacology, 85(3), 301–312.
Calvo, R.M., E. Jauniaux, B. Gulbis, M. Asuncion, C. Gervy, B. Contempre and G. Morreale de Escobar. (2002) Fetal tissues are exposed to biologically relevant free thyroxine concentrations during early phases of development. J. Clin. Endocrinol. Metab. 87(4); 1768-1777.
Cao, J., L.H. Guo, B. Wan and Y. Wei. (2011) In vitro fluorescence displacement investigation of thyroxine transport disruption by bisphenol A. J. Environ Sci, (China) 23(2): 315-321.
Cao, J., Y. Lin, L.H. Guo, A.Q. Zhang, Y. Wei and Y. Yang. (2010) Structure-based investigation on the binding interaction of hydroxylated polybrominated diphenyl ethers with thyroxine transport proteins. Toxicology 277(1-3): 20-28.
Chan, S.Y., J.A. Franklyn, H.N. Pemberton, J.N. Bulmer, T.J. Visser, C.J. McCabe and M.D. Kilby. (2006) Monocarboxylate transporter 8 expression in the human placenta: the effects of severe intrauterine growth restriction. J. Endocrinol. 189(3): 465-471.
Chan, S., S. Kachilele, C.J. McCabe, L.A. Tannahill, K. Boelaert, N.J. Gittoes, T.J. Visser, J.A. Franklyn and M.D. Kilby. (2002) Early expression of thyroid hormone deiodinases and receptors in human fetal cerebral cortex. Brain Res. Dev. Brain Res. 138(2): 109-116.
Chang, S.C., J.R. Thibodeaux, M.L. Eastvold, D.J. Ehresman, J.A. Bjork, J.W. Froehlich, C. Lau, R.J. Singh, K.B. Wallace and J.L. Butenhoff. (2008) Thyroid hormone status and pituitary function in adult rats given oral doses of perfluorooctanesulfonate (PFOS). Toxicology 243(3): 330-339.
Chanoine, J.-P., Alex, S., Fang, S. L., Stone, S., Leonard, J. L., Kohrle, J., & Braverman, L. E. (1992). Role of transthyretin in the transport of thyroxine from the blood to the choroid plexus, the cerebrospinal fluid and the brain. Endocrinology, 130(2), 933–938.
Chauhan, K. R., Kodavanti, P. R. S., & McKinney, J. D. (2000). Assessing the Role of ortho-Substitution on Polychlorinated Biphenyl Binding to Transthyretin, a Thyroxine Transport Protein. Toxicology and Applied Pharmacology, 162(1), 10–21. http://doi.org/10.1006/taap.1999.8826
Cheek, A.O., K. Kow, J. Chen and J.A. McLachlan. (1999) Potential mechanisms of thyroid disruption in humans: interaction of organochlorine compounds with thyroid receptor, transthyretin, and thyroid-binding globulin. Environ. Health Perspect. 107(4): 273-278.
Chevrier, J., K.G. Harley, A. Bradman, M. Gharbi, A. Sjodin and B. Eskenazi. (2010) Polybrominated diphenyl ether (PBDE) flame retardants and thyroid hormone during pregnancy. Environ. Health Perspect. 118(10) : 1444-1449.
Chopra, I.J., P. Taing and L. Mikus. (1996) Direct determination of free triiodothyronine (T3) in undiluted serum by equilibrium dialysis/radioimmunoassay (RIA). Thyroid 6(4): 255-259.
Costa, L.G., R. de Laat, S. Tagliaferri and C. Pellacani. (2014) A mechanistic view of polybrominated diphenyl ether (PBDE) developmental neurotoxicity. 230(2): 282-294.
Dallaire, R., G. Muckle, E. Dewailly, S.W. Jacobson, J.L. Jacobson, T.M. Sandanger, C.D. Sandau and P. Ayotte. (2009a) Thyroid hormone levels of pregnant inuit women and their infants exposed to environmental contaminants. Environ. Health Perspect. 117(6): 1014-1020.
Dallaire, R., E. Dewailly, D. Pereg, S. Dery and P. Ayotte. (2009b) Thyroid function and plasma concentrations of polyhalogenated compounds in Inuit adults. Environ. Health Perspect. 117(9): 1380-1386.
Darnerud, P.O., D. Morse, E. Klasson-Wehler and A Brouwer. (1996) Binding of a 3,3', 4,4'-tetrachlorobiphenyl (CB-77) metabolite to fetal transthyretin and effects on fetal thyroid hormone levels in mice. Toxicology 106(1-3): 105-114.
De Escobar, G.M., M.J. Obregon and F.E. del Rey. (2004) Maternal thyroid hormones early in pregnancy and fetal brain development. Best Pract. Res. Clin. Endocrinol. Metab. 18(2): 225-248.
Dirinck, E., A.C. Dirtu, G. Malarvanna, A. Covaci, P.G. Jorens and L.F. Van Gall. (2016) A Preliminary Link between Hydroxylated Metabolites of Polychlorinated Biphenyls and Free Thyroxin in Humans. Int. J. Environ. Res. Public Health 13(4): 421.
Eguchi, A., K. Nomiyama, N. Minh Tue, P.T. Trang, P. Hung Viet, S. Takahashi and S. Tanabe. (2015) Residue profiles of organohalogen compounds in human serum from e-waste recycling sites in North Vietnam: Association with thyroid hormone levels. Environ. Res. 137: 440-449.
Emerson, C.H., J.H. Cohen III, R.A Yung, S. Alex and S.L. Fang. (1990) Gender-related differences of serum thyroxine-binding proteins in the rat. Acta Endocrinol. (Copenh) 123(1): 72-78.
Erratico, C.A., A. Steitz and S.M. Bandiera. (2013) Biotransformation of 2,2',4,4'-tetrabromodiphenyl ether (BDE-47) by human liver microsomes: identification of cytochrome P450 2B6 as the major enzyme involved. Chem. Res. Toxicol. 26(5): 721-731.
Erratico, C.A., S.C. Moffatt and S.M. Bandiera. (2011) Comparative oxidative metabolism of BDE-47 and BDE-99 by rat hepatic microsomes. Toxicol. Sci. 123(1): 37-47.
Eskenazi, B., J. Chevrier, S.A. Rauch, K. Kogul, K.G. Harley, C. Johnson, C. Trujillo, A. Sjodin and A. Bradman. (2013) In utero and childhood polybrominated diphenyl ether (PBDE) exposures and neurodevelopment in the CHAMACOS study. 121(2) : 257-262.
Feo, M.L., M.S. Gross, B.P. McGarrigle, E. Eljarrat, D. Barcelo, D.S. Aga and J.R. Olson. (2013) Biotransformation of BDE-47 to potentially toxic metabolites is predominantly mediated by human CYP2B6. Environ. Health Persepct. 121(4): 440-446.
Ferguson, R.N., H. Edelhoch, H.A. Saroff, J. Robbins and H.J. Cahnmann (1975) Negative cooperativity in the binding of thyroxine to human serum prealbumin. Preparation of tritium-labeled 8-anilino-1-naphthalenesulfonic acid. Biochemistry 14(2): 282-289.
Friesema EC, Jansen J, Jachtenberg JW, Visser WE, Kester MH, Visser TJ 2008 Effective cellular uptake and efflux of thyroid hormone by human monocarboxylate transporter 10. Molecular endocrinology (Baltimore, Md 22:1357-1369
Friesema EC, Kuiper GG, Jansen J, Visser TJ, Kester MH 2006 Thyroid hormone transport by the human monocarboxylate transporter 8 and its rate-limiting role in intracellular metabolism. Molecular endocrinology (Baltimore, Md 20:2761-2772
Friesma, E.C., J. Jansen and T.J. Visser. (2005) Thyroid hormone transporters. Biochem. Soc. Trans. 33(part 1): 228-232.
Friesema EC, Ganguly S, Abdalla A, Manning Fox JE, Halestrap AP, Visser TJ 2003 Identification of monocarboxylate transporter 8 as a specific thyroid hormone transporter. J Biol Chem 278:40128-40135
Grimm, F. a., Lehmler, H. J., He, X., Robertson, L. W., & Duffel, M. W. (2013). Sulfated metabolites of polychlorinated biphenyls are high-affinity ligands for the thyroid hormone transport protein transthyretin. Environmental Health Perspectives, 121(6), 657–662.
Gutshall, D.M., G.D. Pilcher and A.E. Langley. (1989) Mechanism of the serum thyroid hormone lowering effect of perfluoro-n-decanoic acid (PFDA) in rats. J. Toxicol. Environ. Health 28(1): 53-65.
Hagenbuch, B. (2007) Cellular entry of thyroid hormones by organic anion transporting polypeptides. Best Pract. Res. Clin. Endocrinol. Metab. 21(2): 209-221.
Hagenbuch B, Meier PJ 2004 Organic anion transporting polypeptides of the OATP/ SLC21 family: phylogenetic classification as OATP/ SLCO superfamily, new nomenclature and molecular/functional properties. Pflugers Arch 447:653-665
Hagmar, L., L. Rylander, E. Dyremark, E. Klasson-Wehler and E.M. Erfurth. (2001a). Plasma concentrations of persistent organochlorines in relation to thyrotropin and thyroid hormone levels in women. Int. Arch. Occup. Environ. Health 74(3): 184-188.
Hagmar, L., J. Bjork, A. Sjodin, A. Bergman and E.M. Erfurth. (2001b) Plasma levels of persistent organohalogens and hormone levels in adult male humans. Arch. Environ. Health 56(2): 138-143.
Hallgren, S., T. Sinjari, H. Hakansson and P.O. Darnerud. (2001) Effects of polybrominated diphenyl ethers (PBDEs) and polychlorinated biphenyls (PCBs) on thyroid hormone and vitamin A levels in rats and mice. 75(4): 200-208.
Hallgren, S. and P.O. Darnerud. (2002) Polybrominated diphenyl ethers (PBDEs), polychlorinated biphenyls (PCBs) and chlorinated paraffins (CPs) in rats-testing interactions and mechanisms for thyroid hormone effects. Toxicology 177(203): 227-243.
Hamers, T., J.H. Kamstra, E. Sonneveld, A.J. Murk, M.H. Kester, P.L. Andersson, J. Legler and A. Brouwer. (2006) In vitro profiling of the endocrine-disrupting potency of brominated flame retardants. Toxicol. Sci. 92(1): 157-173.
Hamers, T., Kamstra, E. Sonneveld, A.J. Murk, T.J. Visser, M.J. Van Velzen, A. Brouwer and A. Bergman. (2008) Biotransformation of brominated flame retardants into potentially endocrine-disrupting metabolites, with special attention to 2,2',4,4'-tetrabromodiphenyl ether (BDE-47). Mol. Nutr. Food Res. 52(2): 284-298.
Harley, K.G., A.R. Marks, J. Chevrier, A. Bradman, A. Sjodin and B. Eskenazi. (2010) PBDE concentrations in women's serum and fecundability. Environ. Health Perspect. 118(5): 699-704.
Henneman, G., R. Docter, E.C. Friesma, M. de Jong, E.P. Krenning and T.J. Visser. (2001) Plasma membrane transport of thyroid hormones and its role in thyroid hormone metabolism and bioavailability. Endocr. Rev. 22(4): 451-476.
Heuer, H. (2007) The importance of thyroid hormone transporters for brain development and function. Best Pract. Res. Clin. Endocrinol. Metab. 21(2): 265-276.
Hood, A. and C.D. Klaassen. (2000a) Differential effects of microsomal enzyme inducers on in vitro thyroxine (T(4)) and triiodothyronine (T(3)) glucuronidation. Toxicol. Sci. 55(1): 78-84.
Hood, A. and C.D. Klaassen. (2000b) Effects of microsomal enzyme inducers on outer-ring deiodinase activity toward thyroid hormones in various rat tissues. Toxicol. Appl. Pharmacol. 163(3): 240-248.
Hovander, L., M. Athanasiadou, L. Asplund, S. Jensen and E.K. Wehler. (2000). Extraction and cleanup methods for analysis of phenolic and neutral organohalogens in plasma. 24(8): 696-703.
Hume, R., J. Simpson, C. Delahunty, H. van Toor, S.Y. Wu, F.L. Williams, T.J. Visser et al. (2004) Human fetal and cord serum thyroid hormones: developmental trends and interrelationships. J. Clin. Endocrinol. Metab. 89(8): 4097-4103.
Inoue, K., F. Okada, R. Ito, S. Kato, S. Sasaki, S. Nakajima, A. Uno, Y. Saijo, F. Sata, Y. Yoshimura, R. Kishi and H. Nakazawa. (2004) Perfluorooctane sulfonate (PFOS) and related perfluorinated compounds in human maternal and cord blood samples: assessment of PFOS exposure in a susceptible population during pregnancy. Environ. Health Perspect. 112(11): 1204-1207.
Kato, Y., K. Haraguchi, M. Onishi, S. Ikushiro, T. Endo, C. Ohta, N. Koga, S Yamada and M. Degawa. (2014) 3,3',4,4'-Tetrachlorobiphenyl-mediated decrease of serum thyroxine level in C57BL/6 and DBA/2 mice occurs mainly through enhanced accumulation of thyroxine in the liver. Biol. Pharm. Bull. 37(3) 504-509.
Kato, Y., M. Onishi, K. Haraguchi, S. Ikushiro, C. Ohta, N. Koga, T. Endo, S. Yamada and M. Degawa. (2013) A possible mechanism for 2,3',4,4',5'-pentachlorobiphenyl-mediated decrease in serum thyroxine level in mice. Biol. Pharm. Bull. 36(10): 1594-1601.
Kato, Y., S. Tamaki, K. Haraguchi, S. Ikushiro, M. Sekimoto, C. Ohta, T. Endo, N. Koga, S. Yamada and M. Degawa. (2012) Comparative study on 2,2',4,5,5'-pentachlorobiphenyl-mediated decrease in serum thyroxine level between C57BL/6 and its transthyretin-deficient mice. Toxicol. Appl. Pharmacol. 263(3): 323-329.
Kato, Y., M. Onishi, K. Haraguchi, S. Ikushiro, C. Ohta, N. Koga, T. Endo, S. Yamada and M. Degawa. (2011) A possible mechanism for 2,2',4,4',5,5'-hexachlorobiphenyl-mediated decrease in serum thyroxine level in mice. Toxicol. Appl. Pharmacol. 254(1): 48-55.
Kato, Y., K. Haraguchi, M. Kubota, Y. Seto, S. Ikushiro, T. Sakaki, N. Koga, S. Yamada and M. Degawa. (2009) 4-Hydroxy-2,2',3,4',5,5',6-heptachlorobiphenyl-mediated decrease in serum thyroxine level in mice occurs through increase in accumulation of thyroxine in the liver. Drug Metab. Dispos. 37(10): 2095-2102.
Kato, Y., S. Ikushiro, R. Takiguchi, K. Haraguchi, N. Koga, S. Uchida, T. Sakaki, S. Yamada, J. Kanno and M. Degawa. (2007) A novel mechanism for polychlorinated biphenyl-induced decrease in serum thyroxine level in rats. Drug Metab. Dispos. 35(10) : 1949-1955.
Kato, Y., S. Ikushiro, K. Haraguchi, T. Yamazaki, Y. Ito, H. Suzuki, R. Kimura, S. Yamada, T. Inoue and M. Degawa. (2004) A possible mechanism for decrease in serum thyroxine level by polychlorinated biphenyls in Wistar and Gunn rats. Toxicol. Sci. 81(2): 309-315.
Kato, Y., K. Haraguchi, T. Yamazuki, Y. Ito, S. Miyajima, K. Nemoto, N. Koga, R. Kimura and M. Degawa. (2003) Effects of polychlorinated biphenyls, kanechlor-500, on serum thyroid hormone levels in rats and mice. Toxicol. Sci. 72(2): 235-241.
Kim, S.Y., E.S. Choi, H.J. Lee, C. Moon and E. Kim. (2015) Transthyretin as a new transporter of nanoparticles for receptor-mediated transcytosis in rat brain microvessels. Colloids Surf B Biointerfaces 136: 989-996.
Kim do K, Kanai Y, Matsuo H, Kim JY, Chairoungdua A, Kobayashi Y, Enomoto A, Cha SH, Goya T, Endou H 2002 The human T-type amino acid transporter-1: characterization, gene organization, and chromosomal location. Genomics 79:95-103
Kohrle, J., S.L. Fang, Y. Yang, K. Irmscher, R.D. Hesch, S. Pino, S. Alex, and L.E. Braverman. (1989). Rapid effects of the flavonoid EMD 21388 on serum thyroid hormone binding and thyrotropin regulation in the rat. Endocrinoloy 125: 532-537
Koopman-Essenboom, C., D.C. Morse, N. Weisglas-Kuperus, I.J. Lutkeschipholt, C.G. Van der Paauw, L.G. Tuinstra, A. Brouwer and P.J. Sauer. (1994) Effects of dioxins and polychlorinated biphenyls on thyroid hormone status of pregnant women and their infants. Pediatr. Res. 36(4): 468-473.
Lans, M. C., Klasson-Wehler, E., Willemsen, M., Meussen, E., Safe, S., & Brouwer, A. (1993). STRUCTURE-DEPENDENT, COMPETITIVE INTERACTION OF HYDROXY-POLYCHLOROBIPHENYLS, -DIBENZO-p-DIOXINS AND -DIBENZOFURANS WITH HUMAN TRANSTHYRETIN. Chemico-Biological Interactions, 88, 7–21.
Lans, M. C., Spiertz, C., Brouwer, a, & Koeman, J. H. (1994). Different competition of thyroxine binding to transthyretin and thyroxine-binding globulin by hydroxy-PCBs, PCDDs and PCDFs. European Journal of Pharmacology, 270(2-3), 129–136. http://doi.org/10.1016/0926-6917(94)90054-X
Larsson, M., Pettersson, T., & Carlström, a. (1985). Thyroid hormone binding in serum of 15 vertebrate species: isolation of thyroxine-binding globulin and prealbumin analogs. General and Comparative Endocrinology, 58(3), 360–375.
Loubiere, L.S., E. Vasilopoulou, J.N. Bulmer, P.M. Taylor, B. Stieger, F. Verrey, C.J. McCabe, J.A. Franklyn, M.D. Kilby and S.Y. Chan. (2010) Expression of thyroid hormone transporters in the human placenta and changes associated with intrauterine growth restriction. Placenta 31(4): 295-304.
Lueprasitsakul, W., Alex, S., Fang, S. L., Pino, S., Irmscher, K., Köhrle, J., & Braverman, L. E. (1990). Flavonoid administration immediately displaces thyroxine (T4) from serum transthyretin, increases serum free T4, and decreases serum thyrotropin in the rat. Endocrinology 126 (6)
Lupton, S.J., P. McGarrigle, J.R. Olson, T.D. Wood and D.S. Aga. (2010) Analysis of hydroxylated polybrominated diphenyl ether metabolites by liquid chromatography/atmospheric pressure chemical ionization tandem mass spectrometry. Rapid Commun. Mass. Spectrom. 24(15): 2227-2235.
Lupton, S.J., B.P. McGarrigle, J.R. Olson, T.D. Wood and D.S. Aga. (2009) Analysis of hydroxylated polybrominated diphenyl ether metabolites by liquid chromatography/atmospheric pressure chemical ionization tandem mass spectrometry. 22(11): 1802-1809.
Malmberg, T., M. Athanasiadou, G. Marsh, I. Brandt and A. Bergman. (2005) Identification of hydroxylated polybrominated diphenyl ether metabolites in blood plasma from polybrominated diphenyl ether exposed rats. 39(14): 5342-5348.
Marchesini, G.R., E. Meulenberg, W. Haasnoot, M. Mizuguchi and H. Irth. (2006) Biosensor recognition of thyroid-disrupting chemicals using transport proteins. Anal. Chem. 78(4): 1107-1114.
Marchesini, G.R., A. Meimaridou, W. Haasnoot, E. Meulenberg, F. Albertus, M. Mizuguchi, M. Takeuchi, H. Irth and A.J. Murk. (2008) iosensor discovery of thyroxine transport disrupting chemicals. Toxicol. Appl. Pharmacol. 232(1): 150-160.
Martin, L.A., D.T. Wilson, K.R> Reuhl, M.A. Gallo and C.D. Klaassen. (2012) Polychlorinated biphenyl congeners that increase the glucuronidation and biliary excretion of thyroxine are distinct from the congeners that enhance the serum disappearance of thyroxine. Drug Metab. Dispos. 40(3): 588-595.
Martin, L. and C.D. Klaassen. (2010) Differential effects of polychlorinated biphenyl congeners on serum thyroid hormone levels in rats. Toxicol. Sci. 117(1): 36-44.
Meerts, I.A., Y. Assink, P.H. Cenjin, J.H. Van Den Berg, B.M. Weijers, A. Bergman, J.H. Koeman and A. Brouwer. (2002) Placental transfer of a hydroxylated polychlorinated biphenyl and effects on fetal and maternal thyroid hormone homeostasis in the rat. Toxicol. Sci. 68(2): 361-371.
Meerts, I.A., J.J. van Zanden, E.A. Lujiks, I. van Leeuwen-Bol, G. Marsh, E. Jakobsson, A. Bergman and A. Brouwer. (2000) Potent competitive interactions of some brominated flame retardants and related compounds with human transthyretin in vitro. Toxicol. Sci. 56(1): 95-104.
Mendel, C. M. (1989). Modeling thyroxine transport to liver : rejection of the “enhanced dissociation” hypothesis as applied to thyroxine. Am J Physiol, 257(Endocrinol Metab 20), E764–E771.
Mendel, C. M., Cavalieri, R. R., & Kohrle, J. (1992). Thyroxine (T4) transport and distribution in rats treated with EMD 21388, a synthetic flavonoid that displaces T4 from transthyretin. Endocrinology, 130(3), 1525–1532.
Midgley, J. E. (2001) Direct and indirect free thyroxine assay methods: theory and practice. Clin. Chem. 47(8): 1353-1363.
Miksys, S. and R.F. Tyndale. (2004) The unique regulation of brain cytochrome P450 2 (CYP2) family enzymes by drugs and genetics. Drug Metab. Rev. 36(2): 313-333.
Montano, M., E. Coccco, C. Guignard, G. Marsh, L. Hoffmann, A. Bergman, A.C. Gutleb and A.J. Murk. (2012) New approaches to assess the transthyretin binding capacity of bioactivated thyroid hormone disruptors. Toxicol. Sci. 130(1): 94-105.
Morse, D.C., E.K. Wehler, W. Wesseling, J.H. Koeman and A. Brouwer. (1996) Alterations in rat brain thyroid hormone status following pre- and postnatal exposure to polychlorinated biphenyls (Aroclor 1254). Toxicol. Appl. Pharmacol. 136(2): 269-279.
Morse, D.C., D. Groen, M. Veerman, C.J. van Amerongen, H.B. Koeter, A.E. Smits van Proojie, T.J. Visser, J.H. Koeman and A. Brouwer. (1993) Interference of polychlorinated biphenyls in hepatic and brain thyroid hormone metabolism in fetal and neonatal rats. Toxicol. Appl. Pharmacol. 122(1) :27-33.
Munro, S.L., C.F. Lim, J.G. Hall, J.W. Barlow, D.J. Craik, D.J. Topliss and J.R. Stockigt (1989) Drug competition for thyroxine binding to transthyretin (prealbumin): comparison with effects on thyroxine-binding globulin. J. Clin. Endocrinol. Metab. 68(6): 1141-1147,
Nishimura M, Naito S 2008 Tissue-specific mRNA expression profiles of human solute carrier transporter superfamilies. Drug Metab Pharmacokinet 23:22-44
Pedraza, P., Calvo, R., Obregón, M. J., Asuncion, M., Escobar Del Rey, F., & Morreale De Escobar, G. (1996). Displacement of T4 from transthyretin by the synthetic flavonoid EMD 21388 results in increased production of T3 from T4 in rat dams and fetuses. Endocrinology, 137(11), 4902–4914. http://doi.org/10.1210/en.137.11.4902
Purkey, H.E., M.I. Dorrell and J.W. Kelly. (2001) Evaluating the binding selectivity of transthyretin amyloid fibril inhibitors in blood plasma. Proc. Natl. Acad. Sci. USA 98(10): 5566-5571.
Refetoff, S., N.I. Robin and V.S. Fang. (1970) Parameters of thyroid function in serum of 16 selected vertebrate species: a study of PBI, serum T4, free T4, and the pattern of T4 and T3 binding to serum proteins. Endocrinology 86(4): 793-805.
Refetoff, S. (2015) Thyroid Hormone Serum Transport Proteins. In: De Groot LJ, Chrousos G, Dungan K, Feingold KR, Grossman A, Hershman JM, Koch C, Korbonits M, McLachlan R, New M, Purnell J, Rebar R, Singer F, Vinik A, editors. Endotext [Internet]. South Dartmouth (MA): MDText.com, Inc.; 2000.
Ren, X.M., L.H. Guo, Y. Gao, B.T. Zhang and B. Wan. (2013) Hydroxylated polybrominated diphenyl ethers exhibit different activities on thyroid hormone receptors depending on their degree of bromination. Toxicol. Appl. Pharamacol. 268(3): 256-263.
Ren, X. M., & Guo, L. H. (2012). Assessment of the binding of hydroxylated polybrominated diphenyl ethers to thyroid hormone transport proteins using a site-specific fluorescence probe. Environmental Science and Technology, 46(8), 4633–4640. http://doi.org/10.1021/es2046074
Rerat, C. and H.G. Schwick (1967) [Crystallographic data of blood plasma prealbumin]. [Article in French] Acta Crystallogr. 22(3): 441-442.
Richardson, S. J. (2007). Cell and molecular biology of transthyretin and thyroid hormones. International Review of Cytology, 258(January), 137–93. http://doi.org/10.1016/S0074-7696(07)58003-4
Richardson, S. J., Wijayagunaratne, R. C., D’Souza, D. G., Darras, V. M., & Van Herck, S. L. J. (2015). Transport of thyroid hormones via the choroid plexus into the brain: the roles of transthyretin and thyroid hormone transmembrane transporters. Frontiers in Neuroscience, 9(March), 1–8.
Rickenbacher, U., McKinney, J. D., Oatley, S. J., & Blake, C. C. (1986). Structurally specific binding of halogenated biphenyls to thyroxine transport protein. Journal of Medicinal Chemistry, 29(5), 641–648.
Ritchie, J.W. and P.M. Taylor. (2001) Role of the System L permease LAT1 in amino acid and iodothyronine transport in placenta. Biochem. J. 356(Part 3); 719-725.
Riu, A., J.P. Cravedi, L. Debrauwer, A. Garcia, C. Canlet, I. Jouanin and D. Zalko. (2008) Environ. Int. 34(3): 318-329.
Roberts LM, Woodford K, Zhou M, Black DS, Haggerty JE, Tate EH, Grindstaff KK, Mengesha W, Raman C, Zerangue N 2008 Expression of the thyroid hormone transporters MCT8 (SLC16A2) and OATP14 (SLCO1C1) at the blood-brain barrier. Endocrinology 149:6251-6261
Rotroff, D.M., B.A. Wetmore, D.J. Dix, S.S. Ferguson, H.J. Clewell, K.A. Houck, E.L. Lecluyse, M.E. Anersen, R.S. Judson, C.M. Smith, M.A. Sochaski, R.J. Kavlock, F. Boellmann, M.T. Martin, D.M. Reif, J.F. Wambaugh and R.S. Thomas. (2010) Incorporating human dosimetry and exposure into high-throughput in vitro toxicity screening. 117(2): 348-358.
Sato, K., J. Sugawara, T. Sato, H. Mizutamari, T. Suzuki, A. Ito, T. Mikkaichi, T. Onogawa, M. Tanemoto, M. Unno, T. Abe and K. Okamura. (2003) Expression of organic anion transporting polypeptide E (OATP-E) in human placenta. Placenta 24(2-3): 144-148.
Schreiber, G. (2002). The evolutionary and integrative roles of transthyrein in thyroid hormone homeostasis. Journal of Endocrinology, 175(1), 61–73. http://doi.org/10.1677/joe.0.1750061
Schroder van der Elst, J.P., D. van der Heide, H. Rokos, G. Morreale de Escobar and J. Kohrlre. (1998) Synthetic flavonoids cross the placenta in the rat and are found in fetal brain. Am. J. Physiol. 274(2 Psrt 1): E253-E256.
Schroder van der Elst, J.P., D. van der Heide, H. Rokos, J. Kohrle and G. Morreale de Escobar. (1997) Different tissue distribution, elimination, and kinetics of thyroxine and its conformational analog, the synthetic flavonoid EMD 49209 in the rat. Endocrinology 138(1): 79-84.
Schuur, A.G., F.M. Boekhorst, A. Brouwer and T.J. Visser. (1997) Extrathyroidal effects of 2,3,7,8-tetrachlorodibenzo-p-dioxin on thyroid hormone turnover in male Sprague-Dawley rats. Endocrinology 138(9): 3727-3734.
Sinjari, T. and P.O. Darnerud. (1998) Hydroxylated polychlorinated biphenyls: placental transfer and effects on thyroxine in the foetal mouse. Xenobiotica 28(1): 21-30.
Sparkes, R.S., H. Sasaki, T. Mohandas, K. Yoshioka, I. Kilsak, Y. Sasaki, C. Heinzmann and M.I. Simon. (1987) Assignment of the prealbumin (PALB) gene (familial amyloidotic polyneuropathy) to human chromosome region 18q11.2-q12.1. Hum. Genet. 75(2): 151-154.
Stapleton, H.M., S.M. Kelly, R. Pei, R.J. Letcher and C. Gunsch. (2009) Metabolism of polybrominated diphenyl ethers (PBDEs) by human hepatocytes in vitro. Environ. Health Perspect. 117(2): 197-202.
Tohyama K, Kusuhara H, Sugiyama Y 2004 Involvement of multispecific organic anion transporter, Oatp14 (Slc21a14), in the transport of thyroxine across the blood-brain barrier. Endocrinology
Ucan-Marin, F., A. Arukwe, A.S. Mortensen, G.W. Gabrielsen and R.J. Letcher. (2010) Recombinant albumin and transthyretin transport proteins from two gull species and human: chlorinated and brominated contaminant binding and thyroid hormones. Environ. Sci. Technol. 44(1): 497-504.
Van Birgelen, A.P., E.A. Smit, I.M. Kampen, C.N. Groeneveld, K.M. Case, J. Van der Kolk, H. Poiger, M. Van den Berg, J.H. Koeman and A. Brouwer. (1995) Subchronic effects of 2,3,7,8-TCDD or PCBs on thyroid hormone metabolism: use in risk assessment. Eur. J. Pharmacol. 293(1) : 77-85.
Van den Berg, K. J. (1990). Interaction of chlorinated phenols with thyroxine binding sites of human transthyretin, albumin and thyroid binding globulin. Chemico-Biological Interactions, 76(1), 63–75.
Van den Berg, K. J., Van Raaij, J. a G. M., Bragt, P. C., & Notten, W. R. F. (1991). Interactions of halogenated industrial chemicals with transthyretin and effects on thyroid hormone levels in vivo. Archives of Toxicology, 65(1), 15–19.
Viberg, H., A. Fredriksson and P. Eriksson. (2002) Neonatal exposure to the brominated flame retardant 2,2',4,4',5-pentabromodiphenyl ether causes altered susceptibility in the cholinergic transmitter system in the adult mouse. Toxicol. Sci. 67(1): 104-107.
Viollon-Abadie, C., D. Lassere, E. Debruyne, L. Nicod, N. Carmichael and L. Richert. (1999) Phenobarbital, beta-naphthoflavone, clofibrate, and pregnenolone-16alpha-carbonitrile do not affect hepatic thyroid hormone UDP-glucuronosyl transferase activity, and thyroid gland function in mice. Toxicol. Appl. Pharmacol. 155(1) 1-12.
Visser, T.J. and R.P. Peeters. (2012) Metabolism of thyroid hormone. In: De Groot LJ, Chrousos G, Dungan K, Feingold KR, Grossman A, Hershman JM, Koch C, Korbonits M, McLachlan R, New M, Purnell J, Rebar R, Singer F, Vinik A, editors. Endotext [Internet]. South Dartmouth (MA): MDText.com, Inc.; 2000-.
Visser, T. J. (2010). Cellular Uptake of Thyroid Hormones. In: De Groot LJ, Chrousos G, Dungan K, Feingold KR, Grossman A, Hershman JM, Koch C, Korbonits M, McLachlan R, New M, Purnell J, Rebar R, Singer F, Vinik A, editors. Endotext [Internet]. South Dartmouth (MA): MDText.com, Inc.; 2000-.
Visser, T.J. (1996) Role of sulfate in thyroid hormone sulfation. Eur. J. Endocrinol. 134(1): 12-14.
Visser, T.J., E. Kaptein, J.A. van Raaij, C.T. Joe, T. Ebner and B. Burchell. (1993)
Multiple UDP-glucuronyltransferases for the glucuronidation of thyroid hormone with preference for 3,3',5'-triiodothyronine (reverse T3). FEBS Lett. 315(1): 65-68.
Weiss, J.M., P.L. Andersson, M.H. Lamoree, P.E. Leonards, S.P. van Leeuwen and T. Hamers. (2009) Competitive binding of poly- and perfluorinated compounds to the thyroid hormone transport protein transthyretin. Toxicol. Sci. 109(2): 206-216.
Weiss, J. M., Andersson, P. L., Zhang, J., Simon, E., Leonards, P. E. G., Hamers, T., & Lamoree, M. H. (2015). Tracing thyroid hormone-disrupting compounds: database compilation and structure-activity evaluation for an effect-directed analysis of sediment. Analytical and Bioanalytical Chemistry, 5625–5634. http://doi.org/10.1007/s00216-015-8736-9
Yamauchi, K., A. Ishihara, H. Fukazawa and Y. Terao. (2003) Competitive interactions of chlorinated phenol compounds with 3,3',5-triiodothyronine binding to transthyretin: detection of possible thyroid-disrupting chemicals in environmental waste water. Toxicol. Appl. Pharmacol. 187(2): 110-117.
Yen, P. M. (2001). Physiological and molecular basis of thyroid hormone action. Physiological Reviews, 81(3), 1097–1142.
Zhang, J., J.H. Kamstra, M. Ghorbanzadeh, J.M. Weiss, T. Hamers and P.L. Andersson. (2015) In Silico Approach To Identify Potential Thyroid Hormone Disruptors among Currently Known Dust Contaminants and Their Metabolites. Environ. Sci. Technol. 49(16): 10099-10107.
Zoeller, R. T., Tan, S. W., & Tyl, R. W. (2007). General background on the hypothalamic-pituitary-thyroid (HPT) axis. Critical Reviews in Toxicology, 37(1-2), 11–53.
Zoeller, R.T. and J. Rovet. (2004) Timing of thyroid hormone action in the developing brain: clinical observations and experimental findings. J. Neuroendocrinol. 16(10): 809-818.